Chorismate biosynthesis in Clostridium tetani (strain Massachusetts / E88)

Class: Metabolic intermediate biosynthesis

Sub-pathway: chorismate from D-erythrose 4-phosphate and phosphoenolpyruvate
Step 2 of 7: 3-dehydroquinate synthase, gene aroB (CTC_01620), UniProt Q894C9, EC 4.2.3.4
  7-phospho-2-dehydro-3-deoxy-D-arabino-heptonate = 3-dehydroquinate + phosphate [RHEA:21968]
  Cofactors: NAD(+), Co(2+), Zn(2+)
  Location: Cytoplasm
  Function: Catalyzes the conversion of 3-deoxy-D-arabino-heptulosonate 7-phosphate (DAHP) to dehydroquinate (DHQ).
  Evidence for the pathway: by sequence model
Step 6 of 7: 3-phosphoshikimate 1-carboxyvinyltransferase, gene aroA (CTC_01617), UniProt Q894D2, EC 2.5.1.19
  3-phosphoshikimate + phosphoenolpyruvate => 5-O-(1-carboxyvinyl)-3-phosphoshikimate + phosphate [RHEA:21256]
  Location: Cytoplasm
  Evidence for the pathway: by sequence model
Step 7 of 7: Chorismate synthase, gene aroC (CTC_02104), UniProt Q892J3, EC 4.2.3.5
  5-O-(1-carboxyvinyl)-3-phosphoshikimate = chorismate + phosphate [RHEA:21020]
  Cofactors: FMNH2
  Function: Catalyzes the anti-1,4-elimination of the C-3 phosphate and the C-6 proR hydrogen from 5-enolpyruvylshikimate-3-phosphate (EPSP) to yield chorismate, which is the branch point compound that serves as the starting substrate for the three terminal pathways of aromatic amino acid biosynthesis. This reaction introduces a second double bond into the aromatic ring system.
  Evidence for the pathway: by sequence model
